Compound: 1,5-Anhydro-D-glucitol
KEGG compound C07326
Also called: 1,5-Anhydro-D-sorbitol; 1,5-Anhydroglucitol

[Properties]
  Formula: C6H12O5
  Exact mass: 164.0685
  Mol weight: 164.16

[Reactions]
  1,5-Anhydro-D-glucitol + NADP+ <=> 1,5-Anhydro-D-fructose + NADPH + H+ (R05682, EC 1.1.1.263)

[Cross-references]
  CAS: 154-58-5
  PubChem: 9534
  ChEBI: 16070
  PDB-CCD: ASO[PDBj]
  NIKKAJI: J11.394H
